LAM5 (SGD:S000001852)
Organism: Saccharomyces cerevisiae S288C
Type: Gene Ontology causal activity model

Annotated activities:
- LAM5 acts in intracellular sterol transport [sequence similarity: PMID 25987606]
- LAM5 has sterol transfer activity [sequence similarity: PMID 25987606]
Other statements:
- LAM5 (located in endoplasmic reticulum) [high throughput direct assay: PMID 26928762]
- LAM5 (located in mitochondria-associated endoplasmic reticulum membrane contact site) [direct assay: PMID 26001273]
- LAM5 (located in nucleus-vacuole junction) [direct assay: PMID 26001273]